Drug: Metabromsalan (USAN)
KEGG drug D04950

## Properties
* Formula: C13H9Br2NO2
* Exact mass: 368.9000
* Mol weight: 371.02

## Efficacy
* Disinfectant

## Cross-references
* CAS: 2577-72-2
* PubChem: 47206696
* LigandBox: D04950
* NIKKAJI: J7.617A
